Reaction: NAD+ + H2O + 3,4-Dihydroxyphenylglycolaldehyde <-> NADH + H+ + 3,4-Dihydroxyphenylglycolate (SABIO-RK)

Homo sapiens: aldehyde dehydrogenase (NAD+) (EC 1.2.1.3), ALDH2 (P05091). Source: Human aldehyde dehydrogenase: kinetic identification of the isozyme for which biogenic aldehydes and acetaldehyde compete (PMID 3526948).
  NAD+ + H2O + 3,4-Dihydroxyphenylglycolaldehyde => NADH + H+ + 3,4-Dihydroxyphenylglycolate; tissue liver; rate law Michaelis-Menten; pH 7, 25 °C; Km(3,4-Dihydroxyphenylglycolaldehyde) 1.8e-05 M, Vmax 8.333e-07 mol s^-1 g^-1, concentration(NAD+) 0.0005 M
Homo sapiens: aldehyde dehydrogenase (NAD+) (EC 1.2.1.3), ADH1A (P07327). Source: Human aldehyde dehydrogenase: kinetic identification of the isozyme for which biogenic aldehydes and acetaldehyde compete (PMID 3526948).
  H2O + NAD+ + 3,4-Dihydroxyphenylglycolaldehyde => NADH + 3,4-Dihydroxyphenylglycolate + H+; tissue liver; rate law Michaelis-Menten; pH 7, 25 °C; concentration(NAD+) 0.0005 M, Km(3,4-Dihydroxyphenylglycolaldehyde) 8e-06 M, Vmax 1.833e-06 mol s^-1 g^-1